Caption: Synthesis of compound 4a, 4b, 4c, and 5.
Paper: Antifibrotic Effects of a Barbituric Acid Derivative on Liver Fibrosis by Blocking the NF-κB Signaling Pathway in Hepatic Stellate Cells. Yuan-Hsi Wang, et al. Front Pharmacol. 2020;11:388. PMC7136425, S1
Pathway figure: Synthesis of compound 4a, 4b, 4c, and 5
